RHEA:61504: anthocyanidin 3-O-glucosyltransferase

Enzyme classification: EC 2.4.1.115, anthocyanidin 3-O-glucosyltransferase
Equation: pelargonidin + UDP-alpha-D-glucose = pelargonidin 3-O-beta-D-glucoside + UDP
Left side:
- pelargonidin [pelargonidin(1−)]: CHEBI:144777; formula C15H9O5, charge -1; SMILES [O-]c1cc2c([O-])cc(O)cc2[o+]c1-c1ccc(O)cc1
- UDP-alpha-D-glucose [UDP-α-D-glucose(2−)]: CHEBI:58885; formula C15H22N2O17P2, charge -2; SMILES O=c1ccn([C@@H]2O[C@H](COP(=O)([O-])OP(=O)([O-])O[C@H]3O[C@H](CO)[C@@H](O)[C@H](O)[C@H]3O)[C@@H](O)[C@H]2O)c(=O)[nH]1
Right side:
- pelargonidin 3-O-beta-D-glucoside [pelargonidin 3-O-β-D-glucoside betaine]: CHEBI:144778; formula C21H20O10, charge 0; SMILES [O-]c1cc(O)cc2[o+]c(-c3ccc(O)cc3)c(O[C@@H]3O[C@H](CO)[C@@H](O)[C@H](O)[C@H]3O)cc12
- UDP [UDP(3−)]: CHEBI:58223; formula C9H11N2O12P2, charge -3; SMILES O=c1ccn([C@@H]2O[C@H](COP(=O)([O-])OP(=O)([O-])[O-])[C@@H](O)[C@H]2O)c(=O)[nH]1
Reaction SMILES (left to right): [O-]C1=CC2=C([O-])/C=C(O)\C=C\2[O+]=C1C1=CC=C(O)C=C1.O=C1C=CN([C@@H]2O[C@H](COP(=O)([O-])OP(=O)([O-])O[C@H]3O[C@H](CO)[C@@H](O)[C@H](O)[C@H]3O)[C@@H](O)[C@H]2O)C(=O)N1>>[O-]C1=C2\C=C(O[C@@H]3O[C@H](CO)[C@@H](O)[C@H](O)[C@H]3O)C(C3=CC=C(O)C=C3)=[O+]\C2=C/C(O)=C\1.O=C1C=CN([C@@H]2O[C@H](COP(=O)([O-])OP(=O)([O-])[O-])[C@@H](O)[C@H]2O)C(=O)N1
Status: approved, chemically balanced.
Gene Ontology function: GO:0047213 anthocyanidin 3-O-glucosyltransferase activity
Cross-references: MetaCyc PELUDP-RXN; KEGG R06534
Specific form of: an anthocyanidin + UDP-alpha-D-glucose + H(+) = an anthocyanidin 3-O-beta-D-glucoside + UDP (RHEA:20093)

Enzymes curated in Swiss-Prot (6 proteins, 4 organisms):
- Fragaria ananassa (Strawberry) (Fragaria chiloensis x Fragaria virginiana): UGT71K3, UDP-glycosyltransferase 71K3 (P0DO49; physiological direction left-to-right; experimental; PMID:26859691); FGT, Anthocyanidin 3-O-glucosyltransferase 2 (Q5UL10; experimental; PMID:17573033); GT1, Anthocyanidin 3-O-glucosyltransferase 1 (Q66PF5; physiological direction left-to-right; experimental; PMID:18258692)
- Gentiana triflora (Clustered gentian): Anthocyanidin 3-O-glucosyltransferase (Q96493; physiological direction left-to-right; experimental; PMID:8819318)
- Rhododendron delavayi (Rhododendron) (Rhododendron arboreum subsp. delavayi): 3GT6, Anthocyanidin 3-O-galactosyltransferase 3GT6 (P0DO59; physiological direction left-to-right; experimental; PMID:35651780)
- Vitis vinifera (Grape): UFGT, Anthocyanidin 3-O-glucosyltransferase UFGT (P51094; physiological direction left-to-right; experimental; PMID:9535914)

Literature: PMID:35651780, PMID:751640, PMID:9535914
